Tetrahydrofolate biosynthesis in Rattus norvegicus (Rat)

Class: Cofactor biosynthesis

Sub-pathway: 5,6,7,8-tetrahydrofolate from 7,8-dihydrofolate
Step 1 of 1: Dihydrofolate reductase, gene Dhfr, UniProt Q920D2, EC 1.5.1.3
  7,8-dihydrofolate + NADPH + H(+) => (6S)-5,6,7,8-tetrahydrofolate + NADP(+) [RHEA:15009] PMID:25980602
  Location: Mitochondrion. Cytoplasm. Nucleus
  Evidence for the pathway: by similarity
